Ceforanide (USP/INN)
KEGG drug D00259
Also called: Precef (TN)

[Properties]
* Formula: C20H21N7O6S2
* Exact mass: 519.0995
* Mol weight: 519.56

[Efficacy]
* Antibacterial, Cell wall biosynthesis inhibitor

[Targets]
* penicillin binding protein

[Pathways of the targets]
* Peptidoglycan biosynthesis (ko00550)

[Class]
* Antibacterial
* DG01710  beta-Lactam antibiotic
* DG01714  Cephalosporin skeleton group
* DG01488  Cephem
* DG01775  Second-generation cephalosporin

[Classification]
* Anatomical Therapeutic Chemical (ATC) classification > J ANTIINFECTIVES FOR SYSTEMIC USE > J01 ANTIBACTERIALS FOR SYSTEMIC USE > J01D OTHER BETA-LACTAM ANTIBACTERIALS > J01DC Second-generation cephalosporins > J01DC11 Ceforanide
* Drug groups > Antibacterial > DG01710  beta-Lactam antibiotic > DG01714  Cephalosporin skeleton group > DG01488  Cephem
* Drug groups > Antibacterial > DG01775  Second-generation cephalosporin
* Antimicrobials > Antibacterials > Cell wall biosynthesis inhibitor, beta-lactam > Second-generation cephalosporin

[Comment]
* Same as: C06884
* ATC code: J01DC11

[Cross-references]
* CAS: 60925-61-3
* PubChem: 7847325
* LigandBox: D00259
* NIKKAJI: J39.141G
